Curated chemical-gene interactions, Comparative Toxicogenomics Database
Organism: Rattus norvegicus

The compound results in decreased expression of mRNA:
- Bax, Casp3, Map2k1, Map2k2, Mapk1, Mapk3 (PMID 32964953)

The compound results in decreased expression of protein:
- Bax, Casp3, Map2k1, Map2k2, Mapk1, Mapk3 (PMID 32964953)

The compound results in increased expression of protein:
- Hmox1, Sod2 (PMID 35847580)
- Bcl2 (PMID 32964953)

The compound results in increased expression of mRNA:
- Bcl2 (PMID 32964953)

Interactions in context:
- the compound inhibits the reaction [IL1B protein results in decreased expression of ACAN mRNA] (PMID 35847580)
- the compound inhibits the reaction [IL1B protein results in decreased expression of ACAN protein] (PMID 35847580)
- the compound inhibits the reaction [PDGFBB protein results in decreased expression of ACTA2 protein] (PMID 35903325)
- the compound inhibits the reaction [IL1B protein results in increased expression of ADAMTS5 mRNA] (PMID 35847580)
- the compound inhibits the reaction [IL1B protein results in increased expression of ADAMTS5 protein] (PMID 35847580)
- the compound inhibits the reaction [AGT protein results in decreased abundance of Nitric Oxide] (PMID 35406003)
- the compound inhibits the reaction [AGT protein results in decreased activity of CAT protein] (PMID 35406003)
- the compound inhibits the reaction [AGT protein results in decreased phosphorylation of NFATC3 protein] (PMID 35406003)
- the compound inhibits the reaction [AGT protein results in increased abundance of Reactive Oxygen Species] (PMID 35406003)
- the compound inhibits the reaction [AGT protein results in increased expression of ANP mRNA] (PMID 35406003)
- the compound inhibits the reaction [AGT protein results in increased expression of BNP mRNA] (PMID 35406003)
- the compound inhibits the reaction [AGT protein results in increased expression of PPP3CA protein] (PMID 35406003)
- the compound inhibits the reaction [Tetrachlorodibenzodioxin binds to and affects the activity of AHR protein] (PMID 15914905)
- the compound inhibits the reaction [IL1B protein results in increased phosphorylation of AKT1 protein] (PMID 35847580)
- the compound inhibits the reaction [PDGFBB protein results in increased phosphorylation of AKT1 protein] (PMID 35903325)
- the compound inhibits the reaction [IL1B protein results in decreased expression of COL2A1 mRNA] (PMID 35847580)
- the compound inhibits the reaction [IL1B protein results in decreased expression of COL2A1 protein] (PMID 35847580)
- [theaflavin co-treated with theaflavine gallate co-treated with the compound] inhibits the reaction [Tobacco Smoke Pollution results in increased expression of and results in increased phosphorylation of EGFR protein] (PMID 21475988)
- [theaflavin co-treated with theaflavine gallate co-treated with the compound] inhibits the reaction [Tobacco Smoke Pollution results in increased expression of EGFR mRNA] (PMID 21475988)
- the compound inhibits the reaction [IL1B protein results in decreased expression of SOX9 mRNA] (PMID 35847580)
- the compound inhibits the reaction [IL1B protein results in decreased expression of SOX9 protein] (PMID 35847580)
- the compound inhibits the reaction [IL1B protein results in increased abundance of and results in increased secretion of Dinoprostone] (PMID 35847580)
- the compound inhibits the reaction [IL1B protein results in increased expression of IL6 mRNA] (PMID 35847580)
- the compound inhibits the reaction [IL1B protein results in increased expression of MMP13 mRNA] (PMID 35847580)
- the compound inhibits the reaction [IL1B protein results in increased expression of MMP13 protein] (PMID 35847580)
- the compound inhibits the reaction [IL1B protein results in increased expression of MMP3 mRNA] (PMID 35847580)
- the compound inhibits the reaction [IL1B protein results in increased expression of MMP3 protein] (PMID 35847580)
- the compound inhibits the reaction [IL1B protein results in increased expression of NOS2 mRNA] (PMID 35847580)
- the compound inhibits the reaction [IL1B protein results in increased expression of NOS2 protein] (PMID 35847580)
- the compound inhibits the reaction [IL1B protein results in increased expression of PTGS2 mRNA] (PMID 35847580)
- the compound inhibits the reaction [IL1B protein results in increased expression of PTGS2 protein] (PMID 35847580)
- the compound inhibits the reaction [IL1B protein results in increased expression of TNF mRNA] (PMID 35847580)
- the compound inhibits the reaction [IL1B protein results in increased phosphorylation of and results in decreased expression of NFKBIA protein] (PMID 35847580)
- the compound inhibits the reaction [IL1B protein results in increased phosphorylation of MAPK1 protein] (PMID 35847580)
- the compound inhibits the reaction [IL1B protein results in increased phosphorylation of MAPK3 protein] (PMID 35847580)
- the compound inhibits the reaction [IL1B protein results in increased phosphorylation of RELA protein] (PMID 35847580)
- the compound inhibits the reaction [IL1B protein results in increased secretion of IL1B protein] (PMID 35847580)
- the compound inhibits the reaction [IL1B protein results in increased secretion of IL6 protein] (PMID 35847580)
- the compound inhibits the reaction [IL1B protein results in increased secretion of TNF protein] (PMID 35847580)
- the compound inhibits the reaction [PDGFBB protein results in increased phosphorylation of MAPK1 protein] (PMID 35903325)
- the compound inhibits the reaction [PDGFBB protein results in increased phosphorylation of MAPK3 protein] (PMID 35903325)
- the compound inhibits the reaction [PDGFBB protein results in increased phosphorylation of MAPK8 protein] (PMID 35903325)
- the compound inhibits the reaction [PDGFBB protein results in increased phosphorylation of MTOR protein] (PMID 35903325)
- [theaflavin co-treated with theaflavine gallate co-treated with the compound] inhibits the reaction [Tobacco Smoke Pollution results in increased expression of and results in increased phosphorylation of MUC5AC protein] (PMID 21475988)
- [theaflavin co-treated with theaflavine gallate co-treated with the compound] inhibits the reaction [Tobacco Smoke Pollution results in increased expression of MUC5AC mRNA] (PMID 21475988)
- the compound inhibits the reaction [PDGFBB protein results in decreased expression of MYH11 protein] (PMID 35903325)
- the compound results in increased expression of and affects the localization of NFE2L2 protein (PMID 35847580)
- the compound inhibits the reaction [PDGFBB protein results in decreased expression of TAGLN protein] (PMID 35903325)
- the compound inhibits the reaction [PDGFBB protein results in increased phosphorylation of PDGFRB protein] (PMID 35903325)
- the compound inhibits the reaction [PDGFBB protein results in increased phosphorylation of PLCG1 protein] (PMID 35903325)
- the compound inhibits the reaction [PDGFBB protein results in increased phosphorylation of SRC protein] (PMID 35903325)

Effects on cell and tissue processes:
- the compound results in increased negative regulation of apoptotic process, in Nucleus Pulposus, Cells, Cultured (PMID 32964953)
- the compound inhibits the reaction [PDGFBB protein results in increased positive regulation of cell population proliferation], in Aorta, Muscle, Smooth, Vascular, Cells, Cultured (PMID 35903325)
- the compound results in increased positive regulation of cell population proliferation, in Nucleus Pulposus, Cells, Cultured (PMID 32964953)
- the compound inhibits the reaction [AGT protein results in increased positive regulation of cell size], in Embryo, Mammalian, Heart, Cell Line (PMID 35406003)
- the compound inhibits the reaction [IL1B protein results in increased positive regulation of cytokine production involved in inflammatory response], in Cartilage, Articular, Chondrocytes, Cells, Cultured (PMID 35847580)
- the compound inhibits the reaction [[IL1B protein results in increased positive regulation of reactive oxygen species biosynthetic process] which results in increased abundance of Reactive Oxygen Species], in Cartilage, Articular, Chondrocytes, Cells, Cultured (PMID 35847580)
- the compound inhibits the reaction [PDGFBB protein results in increased positive regulation of vascular associated smooth muscle cell migration], in Aorta, Muscle, Smooth, Vascular, Cells, Cultured (PMID 35903325)

Compound: theaflavin-3,3'-digallate (MeSH C585473)
